ASAP1#TP53BP1
Homo sapiens, UbiBrowser, known E3 ligase substrates

E3 family: Other

Substrates (1):
- TP53 (tumor protein p53): PMID 32296023
